muristerone A
Drosophila melanogaster, Comparative Toxicogenomics Database, MeSH C055348

Muristerone A results in increased activity of protein:
- EcR (PMID 10502506)

Interactions in context:
- Benzo(a)pyrene promotes the reaction [muristerone A results in increased activity of ECR protein] (PMID 10502506)
- benzo(b)fluoranthene promotes the reaction [muristerone A results in increased activity of ECR protein] (PMID 10502506)
- chrysene promotes the reaction [muristerone A results in increased activity of ECR protein] (PMID 10502506)
- pyrene promotes the reaction [muristerone A results in increased activity of ECR protein] (PMID 10502506)
